silmitasertib
Homo sapiens, Comparative Toxicogenomics Database, MeSH C555142

Silmitasertib results in decreased phosphorylation of protein:
- AKT1, CDKN1A (PMID 21174434)
- RELA, RPS6 (PMID 25798061)

Silmitasertib results in decreased expression of protein:
- BAX, BCL2L1, TP53 (PMID 25798061)

Silmitasertib results in increased expression of protein:
- FOSL1, JUNB, MKI67 (PMID 25798061)

Silmitasertib affects the phosphorylation of protein:
- MAPK1, MAPK3 (PMID 25798061)

Silmitasertib results in increased phosphorylation of protein:
- MAPK1, MAPK3 (PMID 25798061)

Silmitasertib affects the expression of protein:
- TP53 (PMID 25798061)

Interactions in context:
- [mirdametinib co-treated with silmitasertib] results in decreased phosphorylation of AKT1 protein (PMID 25798061)
- silmitasertib inhibits the reaction [EGF protein results in increased phosphorylation of AKT1 protein] (PMID 36534342)
- silmitasertib inhibits the reaction [Formaldehyde affects the phosphorylation of AKT1 protein] (PMID 36534342)
- silmitasertib affects the expression of and results in decreased phosphorylation of CDKN1A protein (PMID 25798061)
- silmitasertib affects the reaction [Formaldehyde affects the phosphorylation of CSNK2A1 protein] (PMID 36534342)
- silmitasertib inhibits the reaction [Adenosine Triphosphate binds to [CSNK2A1 protein binds to CSNK2A1 protein binds to CSNK2B protein binds to CSNK2B protein]] (PMID 21174434)
- silmitasertib results in decreased activity of [CSNK2A1 protein binds to CSNK2A1 protein binds to CSNK2B protein binds to CSNK2B protein] (PMID 21174434)
- silmitasertib inhibits the reaction [EGF protein results in increased phosphorylation of MAPK1 protein] (PMID 36534342)
- silmitasertib inhibits the reaction [EGF protein results in increased phosphorylation of MAPK3 protein] (PMID 36534342)
- [mirdametinib co-treated with silmitasertib] results in decreased expression of FOSL1 protein (PMID 25798061)
- silmitasertib inhibits the reaction [[manganese chloride results in increased abundance of Manganese] promotes the reaction [YY1 protein binds to HDAC3 protein]] (PMID 34800614)
- [mirdametinib co-treated with silmitasertib] results in decreased phosphorylation of MAPK1 protein (PMID 25798061)
- silmitasertib affects the reaction [Formaldehyde affects the phosphorylation of MAPK1 protein] (PMID 36534342)
- [mirdametinib co-treated with silmitasertib] results in decreased phosphorylation of MAPK3 protein (PMID 25798061)
- silmitasertib affects the reaction [Formaldehyde affects the phosphorylation of MAPK3 protein] (PMID 36534342)
- silmitasertib inhibits the reaction [[manganese chloride results in increased abundance of Manganese] promotes the reaction [YY1 protein binds to SLC1A2 promoter]] (PMID 34800614)
- silmitasertib inhibits the reaction [[manganese chloride results in increased abundance of Manganese] which results in decreased expression of SLC1A2 protein] (PMID 34800614)
- silmitasertib inhibits the reaction [[manganese chloride results in increased abundance of Manganese] which results in increased phosphorylation of and affects the localization of YY1 protein] (PMID 34800614)

Effects on cell and tissue processes:
- [silmitasertib co-treated with Formaldehyde] results in increased apoptotic process, in Breast, Cell Line, Tumor (PMID 36534342)
- [silmitasertib co-treated with mirdametinib] results in increased apoptotic process, in Mouth, Cell Line, Tumor (PMID 25798061)
- silmitasertib results in increased apoptotic process, in Mouth, Cell Line, Tumor (PMID 25798061)
- silmitasertib results in decreased cell population proliferation, in Prostate, Cell Line, Tumor (PMID 21174434)
- [mirdametinib co-treated with silmitasertib] results in decreased cellular metabolic process, in Mouth, Cell Line, Tumor (PMID 25798061)
- [mirdametinib co-treated with silmitasertib] results in decreased cellular metabolic process, in Epiglottis, Cell Line, Tumor (PMID 25798061)
- silmitasertib affects the reaction [Formaldehyde affects cellular metabolic process], in Breast, Cell Line, Tumor (PMID 36534342)
- silmitasertib results in decreased cellular metabolic process, in Mouth, Cell Line, Tumor (PMID 25798061)
- silmitasertib results in decreased cellular metabolic process, in Epiglottis, Cell Line, Tumor (PMID 25798061)
- silmitasertib results in decreased cellular metabolic process, in Tongue, Cell Line, Tumor (PMID 25798061)
- silmitasertib results in decreased cellular metabolic process, in Hypopharynx, Cell Line, Tumor (PMID 25798061)
- silmitasertib results in decreased cellular metabolic process, in Larynx, Cell Line, Tumor (PMID 25798061)
- [silmitasertib results in increased negative regulation of mitotic cell cycle] which results in increased G2/M transition of mitotic cell cycle, in Mouth, Cell Line, Tumor (PMID 25798061)
- [silmitasertib results in increased negative regulation of mitotic cell cycle] which results in increased G2/M transition of mitotic cell cycle, in Epiglottis, Cell Line, Tumor (PMID 25798061)
- [silmitasertib results in increased negative regulation of mitotic cell cycle] which results in increased mitotic S phase, in Mouth, Cell Line, Tumor (PMID 25798061)
- silmitasertib results in increased negative regulation of mitotic cell cycle, in Mouth, Cell Line, Tumor (PMID 25798061)
- silmitasertib results in increased negative regulation of mitotic cell cycle, in Epiglottis, Cell Line, Tumor (PMID 25798061)
- silmitasertib results in increased vacuole organization, in Breast, Cell Line, Tumor (PMID 28620137)
